Curated chemical-gene interactions, Comparative Toxicogenomics Database
Organism: Mus musculus

The compound results in decreased expression of mRNA:
- Ccnb2, Dhfr, Tk1 (PMID 15961672)

The compound results in increased expression of mRNA:
- Ccne1, E2f1 (PMID 15961672)

Interactions in context:
- [ABCB1A protein mutant form co-treated with ABCB1B protein mutant form] results in increased susceptibility to the compound (PMID 19238326)
- the compound affects the activity of [NFYA protein binds to NFYB protein binds to NFYC protein] (PMID 15961672)

Compound: Trabectedin (MeSH D000077606)
